# Lymphopenia
Organism: Homo sapiens
Source: DisGeNet, disease

Members (6):
- ATG5, ATG7, HOXD13, IL1B, IL7, NUP98